DCK (Homo sapiens): relations recorded in PhosphoSitePlus

DCK has its phosphorylation controlled by ATM [PMID 16361699, 17065079, 17350163, 17525332, 18258203, 18669648 and 30 more]; ATR [PMID 16361699, 17065079, 17350163, 17525332, 18258203, 18669648 and 30 more]; CSNK1D [PMID 16361699, 17065079, 17350163, 17525332, 18258203, 18669648 and 31 more].